Regulated entity: 
Type: protein
Organism: Homo sapiens
Identifier: Q6DN90
Protein name: IQ motif and SEC7 domain-containing protein 1

Curated causal relations that act on it:
1. MAP4K4 (Mitogen-activated protein kinase kinase kinase kinase 4) up-regulates the activity of  by phosphorylation.
  Evidence (PMID 25490267; Homo sapiens): Together, our results provide compelling evidence that MAP4K4 promotes FA dynamics by regulating IQSEC1 and Arf6 pathway and controlling endocytosis of integrin. Upon targeting to FAs via MTs, MAP4K4 can bind and phosphorylate IQSEC1, which in turn activates Arf6 and endocytosis, leading to turnover of FAs.